Reaction: adenosine 3',5'-bisphosphate + H(+) + omega-sulfo-beta-dihydromenaquinone-9 = 3'-phosphoadenylyl sulfate + omega-hydroxy-beta-dihydromenaquinone-9
Mass and charge balanced.
Compounds:
- adenosine 3',5'-bisphosphate (MNXM1103458; chebi:58343), C10H11N5O10P2, charge -4, SMILES NC1=NC=NC2=C1N=CN2[C@@H]1O[C@H](COP(=O)([O-])[O-])[C@@H](OP(=O)([O-])[O-])[C@H]1O
- H(+) (MNXM1; mnx:PROTON), H, charge 1, SMILES [H+]
- omega-sulfo-beta-dihydromenaquinone-9 (MNXM82998; chebi:142861), C56H81O6S, charge -1, SMILES CC1=C(C/C=C(\C)CCCC(C)CC/C=C(\C)CC/C=C(\C)CC/C=C(\C)CC/C=C(\C)CC/C=C(\C)CC/C=C(\C)CC/C=C(\C)COS(=O)(=O)[O-])C(=O)C2=C(C=CC=C2)C1=O
- 3'-phosphoadenylyl sulfate (MNXM1104555; chebi:58339), C10H11N5O13P2S, charge -4, SMILES NC1=NC=NC2=C1N=CN2[C@@H]1O[C@H](COP(=O)([O-])OS(=O)(=O)[O-])[C@@H](OP(=O)([O-])[O-])[C@H]1O
- omega-hydroxy-beta-dihydromenaquinone-9 (MNXM1368601; chebi:140189), C56H82O3, charge 0, SMILES CC1=C(C/C=C(\C)CCCC(C)CC/C=C(\C)CC/C=C(\C)CC/C=C(\C)CC/C=C(\C)CC/C=C(\C)CC/C=C(\C)CC/C=C(\C)CO)C(=O)C2=C(C=CC=C2)C1=O

The same reaction in each source database:
- MetaCyc: omega-hydroxy-beta-dihydromenaquinone-9 + 3'-phosphoadenylyl-sulfate => omega-sulfo-beta-dihydromenaquinone-9 + adenosine 3',5'-bisphosphate + H+
- Rhea: omega-hydroxy-beta-dihydromenaquinone-9 + 3'-phosphoadenylyl sulfate = omega-sulfo-beta-dihydromenaquinone-9 + adenosine 3',5'-bisphosphate + H(+)
- ModelSEED: 3-phosphoadenylylsulfate + omega-hydroxy-MK-9 DH-2 = Adenosine 3-5-bisphosphate + H+ + S881

Names: omega-hydroxy-beta-dihydromenaquinone-9 sulfotransferase
EC numbers: 2.8.2.40 (omega-hydroxy-beta-dihydromenaquinone-9 sulfotransferase); 2.8.2.f
Source identifiers: MetaCyc RXN-16854, Rhea 58892, ModelSEED rxn41467
MetaNetX MNXR120440
